SUGCT
Organism: Homo sapiens

Complexes listed under this subunit:
1. SUGCT x2 [PDB; PDB:9br7, PDB:9br6]